Curated chemical-gene interactions, Comparative Toxicogenomics Database
Organism: Mus musculus

Effects on cell and tissue processes:
- the compound inhibits the reaction [ammodytoxin A analog results in increased apoptotic DNA fragmentation], in Motor Neurons, Cell Line, Tumor (PMID 23266427)
- the compound inhibits the reaction [ammodytoxin A results in increased arachidonic acid secretion], in Motor Neurons, Cell Line, Tumor (PMID 23266427)
- the compound inhibits the reaction [ammodytin L analog results in increased cell death], in Motor Neurons, Cell Line, Tumor (PMID 23266427)
- the compound inhibits the reaction [ammodytoxin A analog results in increased cell death], in Motor Neurons, Cell Line, Tumor (PMID 23266427)
- the compound inhibits the reaction [ammodytoxin A results in increased cell death], in Motor Neurons, Cell Line, Tumor (PMID 23266427)

Compound: methyl indoxam (MeSH C546301)
